L-tyrosine biosynthesis in Staphylococcus epidermidis (strain ATCC 12228 / FDA PCI 1200)

Class: Amino-acid biosynthesis

Sub-pathway: (4-hydroxyphenyl)pyruvate from prephenate (NAD(+) route)
Step 1 of 1: Prephenate dehydrogenase, gene tyrA (SE_1047), UniProt Q8CPB5, EC 1.3.1.12
  prephenate + NAD(+) = 3-(4-hydroxyphenyl)pyruvate + CO2 + NADH [RHEA:13869]
